Ortholog: sRNA antisense regulator of IbsC protein
KEGG ortholog K18867
Symbol: sibC

Functional classification:
  KEGG Orthology (KO) > Brite Hierarchies > Protein families: signaling and cellular processes > Prokaryotic defense system
  KEGG Orthology (KO) > Brite Hierarchies > RNA family > Non-coding RNAs
  Prokaryotic defense system > Toxin-antitoxin system (TA system) > Type I TA system > Ibs-Sib
  Non-coding RNAs > Other prokaryotic RNA > Antisense regulator

Genes in model organisms:
  Escherichia coli K-12 MG1655: sibC

References:
  Fozo EM et al. Repression of small toxic protein synthesis by the Sib and OhsC small RNAs. Mol Microbiol 70:1076-93 (2008) doi:10.1111/j.1365-2958.2008.06394.x
